L-arginine degradation X (arginine monooxygenase pathway)

Organism: Arabidopsis thaliana
Source: AraCyc PMN 17

Reaction steps:
1. dioxygen + L-arginine => H2O + CO2 + 4-guanidinobutanamide (EC 1.13.12.1; ARGININE-2-MONOOXYGENASE-RXN)
   enzyme: arginine decarboxylase, encoded by ADC2 (AT4G34710), AT2G16500
2. 4-guanidinobutanamide + H2O => ammonium + 4-guanidinobutanoate (EC 3.5.1.4; GUANIDINOBUTANAMIDE-NH3-RXN)
   no enzyme is linked to this step in the database
3. 4-guanidinobutanoate + H2O => 4-aminobutanoate + urea (EC 3.5.3.7; GUANIDINOBUTYRASE-RXN)
   no enzyme is linked to this step in the database

Genes (2): ADC2, ADC1

Identifier: ARGDEG-V-PWY
Pathway class: L-arginine Degradation
References: PMID 3600696, 24218293

Summary:
Supporting evidence for this pathway in Arabidopsis thaliana col: Enzyme(s) that catalyzes one or more of the key reactions in this pathway were predicted in Arabidopsis thaliana col. Summary from MetaCyc: Several Actinobacteria, including Streptomyces griseus, Streptomyces violaceochromogenes, Brevibacterium helvolum and Arthrobacter globiformis can utilize L-arginine as the sole source for carbon and nitrogen utilizing a pathway that involves the intermediate 4-guanidinobutanamide [PMID 7766193]. The same pathway was also observed in the eukaryotic parasite Leishmania donovani [PMID 3600696]. In this pathway L-arginine is degraded via 4-guanidinobutanamide, 4-guanidinobutanoate, and 4-aminobutanoate, which is eventually degraded via succinate semialdehyde into succinate, and fed into the TCA cycle I (prokaryotic) (see the pathway superpathway of 4-aminobutanoate degradation) [PMID 13373855, 5936244]. ammonia and urea are produced during this process, providing the direct nitrogen source for the organism (urea can be used after it is split by the enzyme urease into ammonia and CO2). The enzymes involved, EC 1.13.12.1, EC 3.5.1.4, and EC 3.5.3.7, were shown to be induced by L-arginine added to the culture medium. A commercial process has been developed to produce CPLX-85406 from Streptomyces griseus in 20 and 200 liter tank fermentors. There is also evidence that this pathway can occur in citrus trees (Citrus unshiu), and the intermediate compounds have been found in several other plant species. In some Streptomyces species the intermediate 4-guanidinobutanoate serves as a starter unit for the biosynthesis of several guanidine-containing polyketide products, such as azalomycin F3a and desulfoclethramycin [PMID 24218293].
